Heme O biosynthesis in Acinetobacter baumannii (strain AYE)

Class: Porphyrin-containing compound metabolism

Sub-pathway: heme O from protoheme
Step 1 of 1: Protoheme IX farnesyltransferase, gene cyoE (ABAYE1385), UniProt B0V7G8, EC 2.5.1.141
  heme b + (2E,6E)-farnesyl diphosphate + H2O = Fe(II)-heme o + diphosphate [RHEA:28070]
  Location: Cell inner membrane; Multi-pass membrane protein
  Function: Converts heme B (protoheme IX) to heme O by substitution of the vinyl group on carbon 2 of heme B porphyrin ring with a hydroxyethyl farnesyl side group.
  Evidence for the pathway: by sequence model
